Caption: Classical and alternate mevalonate pathways for isopentenyl-diphosphate synthesis. In the alternate pathway, PMD corresponds to HVO_1412 and IPK corresponds to HVO_2762.
Paper: Identification in Haloferax volcanii of Phosphomevalonate Decarboxylase and Isopentenyl Phosphate Kinase as Catalysts of the Terminal Enzyme Reactions in an Archaeal Alternate Mevalonate Pathway. John C. VanNice, et al. J Bacteriol. 2014 Mar;196(5):1055-1063. PMC3957691, F1
Pathway figure: Classical and alternate mevalonate pathways for isopentenyl-diphosphate synthesis
